Aminomalonyl-PCP (cpd36731) in ModelSEED biochemistry

formula C17H29N4O11PR2S, charge 0; SMILES *[NH2+][C@@H](COP(=O)([O-])OCC(C)(C)[C@@H](O)C(=O)NCCC(=O)NCCSC(=O)[C@@H]([NH3+])C(=O)[O-])C(*)=O

Synonyms: an aminomalonyl-[L-seryl-carrier protein]; an aminomalonyl-[acyl carrier protein]; an aminomalonyl-[peptidyl carrier protein]

MetaCyc Aminomalonyl-PCP

Formed in:
- H2O + FAD + 2-aminomalonyl-semialdehyde-PCP <=> FADH2 + Aminomalonyl-PCP (rxn42195)
Consumed in:
- 8 NADPH + L-Glutamate + 9 H+ + Glycocyamine + 2 Malonyl-acyl-carrierprotein- + Aminomalonyl-PCP <=> 6 H2O + 8 NADP + CO2 + 2-Oxoglutarate + 2 ACP + Loaded-GdnH (rxn42542)
- 8 NADPH + O2 + L-Alanine + L-Serine + 12 H+ + Malonyl-CoA + L-Asparagine + Albizziin + Fatty-Acids + Polyketide-ACP-Proteins + Hydroxymalonyl-ACP + Aminomalonyl-PCP <=> 9 H2O + 8 NADP + CoA + 2 CO2 + 2 ACP + proto-zwittermicin A-L-alaninyl-[PKS] (rxn45823)
- 8 NADPH + L-Glutamate + 10 H+ + Carbamoylphosphate + Glycocyamine + 2 Malonyl-acyl-carrierprotein- + Aminomalonyl-PCP <=> 5 H2O + 8 NADP + Phosphate + CO2 + 2-Oxoglutarate + 3 ACP + (2S,3S,7R)-2,3-diamino-8-(1-carbamoyl-2-iminoimidazolidin-4-yl)-7-hydroxyoctanoate (rxn48391)
- 2 NADPH + 3 H+ + Octanoyl-ACP + Aminomalonyl-PCP <=> H2O + 2 NADP + CO2 + ACP + (2S)-2-aminodecanoyl-[L-seryl-carrier protein ClbE] (rxn57397)
- 8 NADPH + L-Glutamate + 10 H+ + 2 Malonyl-CoA + Aminomalonyl-PCP + guanidinoacetyl-[polyketide synthase] <=> 5 H2O + 8 NADP + 2 CoA + CO2 + 2-Oxoglutarate + ACP + Loaded-GdnH (rxn58051)